CPDQT-17 (cpd29744) in ModelSEED biochemistry

Formed in:
- Nonaprenyl-4-hydroxybenzoate <=> CO2 + CPDQT-17 (rxn31065)
Consumed in:
- O2 + CPDQT-17 <=> 2-nonaprenyl-6-hydroxyphenol (rxn31064)